AT4G01200, calcium-dependent lipid-binding domain-containing protein (Arabidopsis thaliana)
============================================================

Lipid-related gene in the LIPID MAPS Proteome Database (LMP010000). Gene ID 828043. UniProt Q9M148.

Synonyms: F2N1.36; F2N1_36
Domains: C2 domain